TOS8 (SGD:S000003064)
GO-CAM causal activity model. Organism: Saccharomyces cerevisiae S288C.

Annotated activities:
- TOS8 has chromatin binding [PMID 12464632]
- TOS8 has no recorded biological process [GO_REF:0000015]
Other statements:
- TOS8 (located in chromatin) [PMID 12464632]